sensory perception of sound enabled by pkhd1l1.1pkhd1l1.2 Drer
Organism: Danio rerio
Type: Gene Ontology causal activity model
Gene products: pkhd1l1.1, pkhd1l1.2

Activities:
1. activity of pkhd1l1.1 [PMID 36960824]
   is causally upstream of or within sensory perception of sound [PMID 36960824]
2. activity of pkhd1l1.2 [PMID 36960824]
   is causally upstream of or within sensory perception of sound [PMID 36960824]